YFL002W-B (SGD:S000007404)
Organism: Saccharomyces cerevisiae S288C
Type: Gene Ontology causal activity model

Annotated activities:
- YFL002W-B has RNA binding [sequence similarity: PMID 9582191]
- YFL002W-B acts in retrotransposition [sequence similarity: PMID 9582191]
Other statements:
- YFL002W-B (located in retrotransposon nucleocapsid) [sequence similarity: PMID 9582191]